EC 5.6.2.7: DEAD-box RNA helicase

Reaction catalysed:
- ATP + H2O + wound RNA = ADP + phosphate + unwound RNA
Comments:
- RNA helicases, which participate in nearly all aspects of RNA metabolism, utilize the energy from ATP hydrolysis to unwind RNA.
- The engine core of helicases is usually made of a pair of RecA-like domains that form an NTP binding cleft at their interface.
- Changes in the chemical state of the NTP binding cleft (binding of the NTP or its hydrolysis products) alter the relative positions of the RecA-like domains and nucleic acid-binding domains, creating structural motions that disrupt the pairing of the nucleic acid, causing separation and unwinding.
- While most RNA helicases utilize a mechanism known as canonical duplex unwinding and translocate along the RNA (cf. EC 5.6.2.5 and EC 5.6.2.6), DEAD-box RNA helicases differ by unwinding RNA via the local strand separation mechanism, which does not involve translocation.
- These helicases load directly on the duplex region, aided by single stranded or structured nucleic acid regions.
- Upon loading, the DEAD-box protein locally opens the duplex strands. This step requires binding of ATP, which is not hydrolyzed.
- The local helix opening causes the remaining basepairs to dissociate without further action from the enzyme.
- Unwinding occurs without apparent polarity, and is limited to relatively short distances.
- ATP hydrolysis is required for release of the DEAD-box protein from the RNA.
- The name originates from the sequence D-E-A-D, which is found in Motif II of these proteins.
Class: Isomerases (EC 5.-.-.-) > Isomerases altering macromolecular conformation (EC 5.6.-.-) > Enzymes altering nucleic acid conformation (EC 5.6.2.-)
